Organism: Homo sapiens
Type: enzyme
General function: Involved in catalytic activity
Specific function: Interconversion of serine and glycine
Domains: SHMT (PF00464)

Associated metabolites:
Pyridoxal 5'-phosphate; Glycine (PMID 17139284, 17016423)

Gene Ontology:
Function: catalytic activity; glycine hydroxymethyltransferase activity; methyltransferase activity; transferase activity, transferring one-carbon groups; pyridoxal phosphate binding; cofactor binding; binding; transferase activity
Process: l-serine metabolic process; glycine metabolic process; serine family amino acid metabolic process; metabolic process; cellular amino acid metabolic process; cellular amino acid and derivative metabolic process; cellular metabolic process

Protein: Serine hydroxymethyltransferase (gene DKFZp686P09201, UniProt Q5HYG8, HMDBP08989)